Inhibition of PRRSV by LPS
Lipopolysaccharide Downregulates CD163 Expression to Inhibit PRRSV Infection via TLR4-NF-κB Pathway. Zhenbang Zhu, et al. Front Microbiol. 2020;11:501. PMC7109323, F6

Schematic model of the inhibition of PRRSV by LPS. According to our data, LPS stimulation leads to the activation of TLR4 and NF-κB signaling, which facilitates the transcription of proinflammatory cytokines and potentiates proinflammatory response. These proinflammatory factors activate ADAM17 to cleave CD163, resulting in the shedding of membrane CD163, which ultimately leads to the inhibition of PRRSV.

Possible Homo sapiens genes, matched automatically to the figure's text: CD163, ADAM17, TLR4
